Methdilazine H1-Antihistamine Immune Response Action Pathway (SMP0175105, PW176792)

Organism: Homo sapiens
Category: Metabolite Pathway / Drug Action

Summary:
Methdilazine is an H1-antihistamine. H1-antihistamines interfere with the agonist action of histamine at the H1 receptor and are administered to attenuate inflammatory process in order to treat conditions such as allergic rhinitis, allergic conjunctivitis, and urticaria. H1-antihistamines act on H1 receptors in T-cells to inhibit the immune response, in blood vessels to constrict dilated blood vessels, and in smooth muscles of lungs and intestines to relax those muscles. H1-antihistamines interfere with the agonist action of histamine at the H1 receptor and are administered to attenuate inflammatory process in order to treat conditions such as allergic rhinitis, allergic conjunctivitis, and urticaria. Reducing the activity of the NF-κB immune response transcription factor through the phospholipase C and the phosphatidylinositol (PIP2) signalling pathways also decreases antigen presentation and the expression of pro-inflammatory cytokines, cell adhesion molecules, and chemotactic factors. Furthermore, lowering calcium ion concentration leads to increased mast cell stability which reduces further histamine release. First-generation antihistamines readily cross the blood-brain barrier and cause sedation and other adverse central nervous system (CNS) effects (e.g. nervousness and insomnia). Second-generation antihistamines are more selective for H1-receptors of the peripheral nervous system (PNS) and do not cross the blood-brain barrier. Consequently, these newer drugs elicit fewer adverse drug reactions.

Proteins:
Nuclear factor NF-kappa-B p105 subunit (NFKB1, P19838); Inositol 1,4,5-trisphosphate receptor type 1 (ITPR1, Q14643); Protein kinase C alpha type (PRKCA, P17252); Voltage-dependent P/Q-type calcium channel subunit alpha-1A (CACNA1A, O00555); Voltage-dependent L-type calcium channel subunit beta-1 (CACNB1, Q02641); Voltage-dependent calcium channel subunit alpha-2/delta-2 (CACNA2D2, Q9NY47); Histamine H1 receptor (HRH1, P35367); Phospholipase

Genes in the diagram:
PRKCB, GNAQ, PLCB1

Compounds and other labels in the diagram:
Antigen; Calcium; diacylglycerol; Histamine; Inhibition; Inositol 1,4,5-trisphosphate; Methdilazine; Phosphatidylinositol 4,5-bisphosphate; Protein

References:
PMID 22035879, PMID 7913608, PMID 2174351, PMID 29126136, PMID 11118617, PMID 10760467, PMID 9628581, PMID 7945203, PMID 7852357, PMID 7500840, PMID 11176968, PMID 10049321, PMID 8898206, PMID 1385409, PMID 1309651, PMID 7916667, PMID 9880589, PMID 10766861